MNXR187598: reaction in the MetaNetX namespace

Reaction: 3 (S)-methylmalonyl-CoA (MNXM1107904) + a long-chain fatty acyl-CoA (MNXM734221) + 6 NADPH (MNXM738702) + ACP (MNXM740696) = 3 CO2 (MNXM13) + 6 NADP(+) (MNXM5) + 4 CoA (MNXM727276) + 3 H2O (WATER)
Not balanced or not checked.
Compounds:
- (S)-methylmalonyl-CoA (MNXM1107904; chebi:57327), C25H35N7O19P3S, charge -5, SMILES C[C@@H](C(=O)[O-])C(=O)SCCNC(=O)CCNC(=O)[C@H](O)C(C)(C)COP(=O)([O-])OP(=O)([O-])OC[C@H]1O[C@@H](N2C=NC3=C2N=CN=C3N)[C@H](O)[C@@H]1OP(=O)([O-])[O-]
- a long-chain fatty acyl-CoA (MNXM734221; metacycM:Long-Chain-Acyl-CoAs), C34H55N7O17P3S*, charge -4, SMILES [*]CCCCCCCCCCCCC(=O)SCCNC(=O)CCNC(=O)[C@H](O)C(C)(C)COP(=O)([O-])OP(=O)([O-])OC[C@H]1O[C@@H](N2C=NC3=C2N=CN=C3N)[C@H](O)[C@@H]1OP(=O)([O-])[O-]
- NADPH (MNXM738702; chebi:57783), C21H26N7O17P3, charge -4, SMILES NC(=O)C1=CN([C@@H]2O[C@H](COP(=O)([O-])OP(=O)([O-])OC[C@H]3O[C@@H](N4C=NC5=C4N=CN=C5N)[C@H](OP(=O)([O-])[O-])[C@@H]3O)[C@@H](O)[C@H]2O)C=CC1
- ACP (MNXM740696; seedM:cpd11493)
- CO2 (MNXM13; chebi:16526), CO2, charge 0, SMILES O=C=O
- NADP(+) (MNXM5; chebi:58349), C21H25N7O17P3, charge -3, SMILES NC(=O)C1=CC=C[N+]([C@@H]2O[C@H](COP(=O)([O-])OP(=O)([O-])OC[C@H]3O[C@@H](N4C=NC5=C4N=CN=C5N)[C@H](OP(=O)([O-])[O-])[C@@H]3O)[C@@H](O)[C@H]2O)=C1
- CoA (MNXM727276; chebi:57287), C21H32N7O16P3S, charge -4, SMILES CC(C)(COP(=O)([O-])OP(=O)([O-])OC[C@H]1O[C@@H](N2C=NC3=C2N=CN=C3N)[C@H](O)[C@@H]1OP(=O)([O-])[O-])[C@@H](O)C(=O)NCCC(=O)NCCS
- H2O (WATER; mnx:WATER), H2O, charge 0, SMILES [H]O[H]

The same reaction in each source database:
- ModelSEED rxn47719: 6 NADPH + 6 H+ + 3 D-methylmalonyl-CoA + ACP + Long-Chain-Acyl-CoAs = 3 H2O + 6 NADP + 4 CoA + 3 CO2
